Phospholipid metabolism in Agrobacterium fabrum (strain C58 / ATCC 33970) (Agrobacterium tumefaciens (strain C58))

Class: Lipid metabolism

Member: Phosphate acyltransferase, gene plsX (Atu1178), UniProt Q8UG63, EC 2.3.1.274
  a fatty acyl-[ACP] + phosphate = an acyl phosphate + holo-[ACP] [RHEA:42292]
  Location: Cytoplasm
  Evidence for the pathway: by sequence model
Member: Glycerol-3-phosphate acyltransferase, gene plsY (Atu1306), UniProt Q8UFU1, EC 2.3.1.275
  an acyl phosphate + sn-glycerol 3-phosphate = a 1-acyl-sn-glycero-3-phosphate + phosphate [RHEA:34075]
  Location: Cell inner membrane; Multi-pass membrane protein
  Evidence for the pathway: by sequence model
